3,8-divinyl-chlorophyllide a biosynthesis (from uroporphyrinogen-III) I (aerobic, light-dependent)

Organism: Arabidopsis thaliana
Source: AraCyc PMN 17

Identifier: CHLOROPHYLL-SYN
Pathway class: Chlorophyllide a Biosynthesis
Linked pathways: protoporphyrin IX -> heme b biosynthesis I (aerobic); uroporphyrinogen-III -> uroporphyrinogen-III I (from glutamate); chlorophyllide a -> chlorophyll cycle -> chlorophyll a biosynthesis (from chlorophyllide a₂) II -> chlorophyll a biosynthesis (from chlorophyllide a₂) I
References: PMID 15632054

Summary:
Supporting evidence for this pathway in Arabidopsis thaliana col: This pathway is on the list of Common Viridiplantae Pathways (CVP) generated for the COMET project, which includes pathways that are thought to be present in all or most Viridiplantae species including algae. All UPP pathways are automatically imported into databases regardless of Pathologic predictions. Summary from MetaCyc: General Background Chlorophyll is a green photosynthetic pigment found in photosynthetic plants, algae, and bacteria. Its name is derived from ancient Greek: chloros = green and phyllon = leaf. Chlorophyll absorbs mostly in the blue and, to a lesser extent, red portions of the electromagnetic spectrum, hence its intense green color. There are several variants of chlorophyll (chlorophyll a, chlorophyll a', chlorophyll b, chlorophyll c1, chlorophyll c2, and chlorophyll d). Non-oxygenic bacteria possess a related pigment called bacteriochlorophyll, which also exists in several variants (bacteriochlorophyll a, bacteriochlorophyll b, a bacteriochlorophyll c, a bacteriochlorophyll d, a bacteriochlorophyll e and bacteriochlorophyll g). This pathway describes the formation of 3,8-divinyl protochlorophyllide a, an important intermediate in the biosynthesis of all chlorophylls. About This Pathway The biosynthetic pathway of chlorophylls begins with the condensation of eight molecules of 5-aminolevulinate (ALA, originating from L-glutamate) to uroporphyrinogen-III, the first cyclic tetrapyrrole (see uroporphyrinogen-III I (from glutamate)). This compound is then sequentially converted to protoporphyrin IX, which is the branch-point intermediate to hemes and chlorophylls. The incorporation of Mg2+ into protoporphyrin IX occurs at the next step, resulting in the formation of Mg-protoporphyrin IX (MgP). A methyl transferase subsequently converts MgP into magnesium-protoporphyrin IX 13-monomethyl ester (MgPMME), which is the substrate for a cyclase reaction, involving molecular oxygen. The cyclase forms 3,8-divinyl protochlorophyllide a, an intermediate that contains a fifth ring (ring E), characteristic of all chlorophylls. A combined action by an 8-vinyl reductase (multiple forms exist) and a protochlorophyllide reductase (multiple forms exist) results in the formation of chlorophyllide a. This pathway describes the action of It should be noted that most organisms also possess a light-independent enzyme that catalyzes the formation of chlorophyllide a from protochlorophyllide a. That enzyme is described in the pathway 3,8-divinyl-chlorophyllide a biosynthesis III (aerobic, light independent). This biosynthetic pathway, which occurs in all aerobic photosynthetic organisms, has been described through genetic analysis of bacterial mutants and in vitro reconstitution of individual reactions [PMID 9442890, 12242396, 14617630]. Anaerobic phototrophic bacteria possess a very similar pathway. However, the cyclase found in these organisms does not require molecular oxygen. A variant of the pathway found in anaerobic bacteria is described in 3,8-divinyl-chlorophyllide a biosynthesis II (anaerobic).

Steps:
1. uroporphyrinogen-III + 4 H+ => coproporphyrinogen III + 4 CO2 (EC 4.1.1.37; UROGENDECARBOX-RXN)
   enzyme: uroporphyrinogen decarboxylase, encoded by AT3G14930
2. coproporphyrinogen III + dioxygen + 2 H+ => protoporphyrinogen IX + 2 CO2 + 2 H2O (EC 1.3.3.3; RXN0-1461)
   enzyme: coproporphyrinogen III oxidase, encoded by HEMF1 (AT1G03475); evidence: PMID 16244444, 1148187. Note: The Arabidopsis thaliana gene HEMF1 was heterologously expressed into the hemF Saccharomyces cerevisiae mutant strain lacking endogenous coproporphyrinogen III oxidase activity, and was shown to fully complement the mutation.
   enzyme: coproporphyrinogen oxidase, encoded by AT4G03205
3. protoporphyrinogen IX + 3 dioxygen => protoporphyrin IX + 3 hydrogen peroxide (EC 1.3.3.4; PROTOPORGENOXI-RXN)
   enzyme: protoporphyrinogen oxidase, encoded by AT5G14220
   enzyme: protoporphyrinogen oxidase, encoded by PPOX (AT4G01690); inhibited by acifluorfen; evidence: PMID 8982084. Note: The Arabidopsis thaliana gene PPOX was heterologously expressed into the hemG E. coli mutant strain lacking the endogenous protoporphyrinogen oxidase enzyme, and was shown to fully complement the mutation [PMID 8982084].
4. ATP + protoporphyrin IX + Mg2+ + H2O => 3 H+ + Mg-protoporphyrin IX + phosphate + ADP (EC 6.6.1.1; RXN1F-20)
   enzyme: Magnesium-chelatase subunit ChlI-2, chloroplastic, encoded by AT5G45930; evidence: PMID 11842180. Note: This subunit has recently been described as an alternate CHLI subunit in Arabidopsis. See [PMID 11842180]. TargetP location: C
   enzyme: Mg chelatase, encoded by AT4G18480.1
5. S-adenosyl-L-methionine + Mg-protoporphyrin IX => S-adenosyl-L-homocysteine + magnesium-protoporphyrin IX 13-monomethyl ester (EC 2.1.1.11; RXN-MG-PROTOPORPHYRIN-METHYLESTER-SYN)
   enzyme: magnesium protoporphyrin IX methyltransferase, encoded by CHLM (AT4G25080); evidence: PMID 11784318. Note: The Arabidopsis thaliana gene CHLM was heterologously expressed in E. coli and was shown to encode for a protein with magnesium protoporphyrin IX methyltransferase activity which catalyzes the conversion of Mg-protoporphyrin IX into methyl-Mg-protoporphyrin IX [PMID 11784318]. This nuclear-encoded protein is translocated to the chloroplast. It is synthesized with an N-terminal chloroplastic targeting sequence which needs to be processed for the protein to be fully active [PMID 11784318].
6. magnesium-protoporphyrin IX 13-monomethyl ester + dioxygen + NADPH + H+ => 131-hydroxy-magnesium-protoporphyrin IX 13-monomethyl ester + NADP+ + H2O (EC 1.14.13.81; RXN-5282)
   enzyme: magnesium protoporphyrin IX monomethyl ester cyclase, encoded by CHL27 (AT3G56940); located in chloroplast thylakoid membrane; evidence: PMID 14673103, 3202840. Note: Arabidopsis thaliana mutants (chl27-as)affected in the AtCHL27 gene accumulate magnesium-protoporphyrin IX monomethyl ester (MgPMME) whilst the major compounds in extracts of wildtype plants was identified as protochlorophyllide (Pchlide), demonstrating that those mutant plants are blocked at the cyclase step [PMID 14673103]. The aerobic cyclase reaction involves three proposed steps including i) the stereospecific hydroxylation of the methyl-esterified ring C propionate followed by ii) the oxidation of the alcohol to the corresponding ketone; the activated methylene group reacts with the γ-meso carbon of the porphyrin nucleus in an oxidative reaction involving the removal of two H to yield ring E [PMID 3202840]. Although the study of the chl27-as mutants could not dismiss the involvement of AtCHL27 in regulatory rather than chemical functions, the predicted iron-containing active site and conserved cysteines of AtCHL27 suggests an involvement in the latter [PMID 14673103].
7. 131-hydroxy-magnesium-protoporphyrin IX 13-monomethyl ester + NADPH + H+ + dioxygen => 131-oxo-magnesium-protoporphyrin IX 13-monomethyl ester + NADP+ + 2 H2O (EC 1.14.13.81; RXN-5283)
   enzyme: magnesium protoporphyrin IX monomethyl ester cyclase, encoded by CHL27 (AT3G56940); located in chloroplast thylakoid membrane; evidence: PMID 14673103, 3202840. Note: Arabidopsis thaliana mutants (chl27-as)affected in the AtCHL27 gene accumulate magnesium-protoporphyrin IX monomethyl ester (MgPMME) whilst the major compounds in extracts of wildtype plants was identified as protochlorophyllide (Pchlide), demonstrating that those mutant plants are blocked at the cyclase step [PMID 14673103]. The aerobic cyclase reaction involves three proposed steps including i) the stereospecific hydroxylation of the methyl-esterified ring C propionate followed by ii) the oxidation of the alcohol to the corresponding ketone; the activated methylene group reacts with the γ-meso carbon of the porphyrin nucleus in an oxidative reaction involving the removal of two H to yield ring E [PMID 3202840]. Although the study of the chl27-as mutants could not dismiss the involvement of AtCHL27 in regulatory rather than chemical functions, the predicted iron-containing active site and conserved cysteines of AtCHL27 suggests an involvement in the latter [PMID 14673103].
8. 131-oxo-magnesium-protoporphyrin IX 13-monomethyl ester + dioxygen + NADPH => 3,8-divinyl protochlorophyllide a + NADP+ + 2 H2O (EC 1.14.13.81; RXN-5284)
   enzyme: magnesium protoporphyrin IX monomethyl ester cyclase, encoded by CHL27 (AT3G56940); located in chloroplast thylakoid membrane; evidence: PMID 14673103, 3202840. Note: Arabidopsis thaliana mutants (chl27-as)affected in the AtCHL27 gene accumulate magnesium-protoporphyrin IX monomethyl ester (MgPMME) whilst the major compounds in extracts of wildtype plants was identified as protochlorophyllide (Pchlide), demonstrating that those mutant plants are blocked at the cyclase step [PMID 14673103]. The aerobic cyclase reaction involves three proposed steps including i) the stereospecific hydroxylation of the methyl-esterified ring C propionate followed by ii) the oxidation of the alcohol to the corresponding ketone; the activated methylene group reacts with the γ-meso carbon of the porphyrin nucleus in an oxidative reaction involving the removal of two H to yield ring E [PMID 3202840]. Although the study of the chl27-as mutants could not dismiss the involvement of AtCHL27 in regulatory rather than chemical functions, the predicted iron-containing active site and conserved cysteines of AtCHL27 suggests an involvement in the latter [PMID 14673103].
9. 3,8-divinyl protochlorophyllide a + NADPH + H+ + hν => NADP+ + chlorophyllide a2 (EC 1.3.1.33; RXN-5285)
   no enzyme is linked to this step in the database

Genes (15): HEME1, LIN2, hemf2, HEMG2, PPOX, CHLI2, CHLI1, CHLM, CRD1, AT3G04650, AT1G56000, HEME2, ALB1, GUN5, EMB3143
